# RZZ complex
Organism: Drosophila melanogaster
Complex Portal accession: CPX-2633
Also called: Rod-Zwilch-Zw10 complex

An essential component of the kinetochore required for both meiotic and mitotic spindle assembly checkpoints. Plays a required role in spindle assembly checkpoint, blocking the metaphase-to-anaphase transition until all chromosomes are properly aligned in a metaphase plate.

Gene Ontology: RZZ complex (GO:1990423); regulation of attachment of spindle microtubules to kinetochore (GO:0051988); kinetochore (GO:0000776)

Components:
rod (UniProt Q9V9W7)
Zwilch (Protein zwilch, UniProt Q9VA00)
Zw10 (Centromere/kinetochore protein zw10, UniProt Q9W4X9)

Evidence: biological system reconstruction evidence based on inference from background scientific knowledge used in manual assertion (ECO:0005547)
References: PMID 12686595, PMID 22685323, PMID 15922598